Atoh7 (MGI:MGI:1355553)
Organism: Mus musculus
Type: Gene Ontology causal activity model

Annotated activities:
- Atoh7 acts causally upstream of or within entrainment of circadian clock [mutant phenotype: PMID 12451142]
- Atoh7 acts causally upstream of or within neural retina development [sequence orthology: GO_REF:0000008]
- Atoh7 acts causally upstream of or within optic nerve development [sequence orthology: GO_REF:0000008]
- Atoh7 acts causally upstream of or within circadian rhythm [mutant phenotype: PMID 12451142]